MNXR97114: Diacylglycerol phosphate kinase (homo sapiens, C16:0, C16:0)

Reaction: Diacylglycerol (homo sapiens, C16:0, C16:0) (MNXM145894) + ATP (MNXM3) = Phosphatidic acid (homo sapiens, C16:0, C16:0) (MNXM146428) + ADP (MNXM40333)
Not balanced or not checked.
Compounds:
- Diacylglycerol (homo sapiens, C16:0, C16:0) (MNXM145894; biggM:dag_hs_16_0_16_0)
- ATP (MNXM3; chebi:30616), C10H12N5O13P3, charge -4, SMILES NC1=NC=NC2=C1N=CN2[C@@H]1O[C@H](COP(=O)([O-])OP(=O)([O-])OP(=O)([O-])[O-])[C@@H](O)[C@H]1O
- Phosphatidic acid (homo sapiens, C16:0, C16:0) (MNXM146428; biggM:pa_hs_16_0_16_0)
- ADP (MNXM40333; chebi:456216), C10H12N5O10P2, charge -3, SMILES NC1=NC=NC2=C1N=CN2[C@@H]1O[C@H](COP(=O)([O-])OP(=O)([O-])[O-])[C@@H](O)[C@H]1O

The same reaction in each source database:
- BiGG DAGK_hs_16_0_16_0 (Diacylglycerol phosphate kinase (homo sapiens, C16:0, C16:0)): ATP C10H12N5O13P3 + Diacylglycerol (homo sapiens, C16:0, C16:0) = ADP C10H12N5O10P2 + H+ + Phosphatidic acid (homo sapiens, C16:0, C16:0)
